Organism: Homo sapiens
Source: CORUM
Cell line: HEK293 cells
Purification: coimmunoprecipitation
Reference: PMID 16424369

Subunits (2):
- FEM1A (fem-1 homolog A): Protein fem-1 homolog A
- PTGER4 (prostaglandin E receptor 4): Prostaglandin E2 receptor EP4 subtype

Complex: FEM1A-PTGER4 complex
Fluorescence immunohistochemistry colocalized EPRAP with the EP4 receptor in human atheromata. Interference with EPRAP function by small interference RNA limited prostaglandin E2-mediated suppression of chemokine expression in macrophages activated with lipopolysaccharide and tumor necrosis factor alpha. In conclusion, the antiinflammatory action of prostaglandin E2 in macrophages involves EPRAP that associates directly with the cytoplasmic tail of EP4 receptor (PMID: 16424369).
Synonyms: EPRAP-EP4 complex
Functions: G protein-coupled receptor signaling pathway; response to prostaglandin E; negative regulation of inflammatory response
